Compound: 7alpha-Hydroxypregnenolone
KEGG compound C18038
Also called: 3beta,7alpha-Dihydroxy-5-pregnen-20-one

## Properties
* Formula: C21H32O3
* Exact mass: 332.2351
* Mol weight: 332.48

## Reactions
* Pregnenolone + NADPH + H+ + Oxygen <=> 7alpha-Hydroxypregnenolone + NADP+ + H2O (R08943, EC 1.14.14.29)

## Pathways
* Steroid hormone biosynthesis (map00140)

## Cross-references
* PubChem: 96024258
* NIKKAJI: J704.244B
